Monobactam Biosynthesis (SMP0063480, PW064442)

Organism: Arabidopsis thaliana
Category: Metabolite Pathway / Metabolic

Description:
Monobactams are a group of beta-lactam antibiotics which contain a beta-lactam ring that is alone and not fused to another ring . In Arabidopsis thaliana, the monobactam biosynthesis pathway takes place in the chloroplast. Aspartokinase 1 catalyzes the conversion of L-aspartic acid with ATP into L-aspartyl-4-phosphate and ADP. With asparate-semialdehyde dehydrogenase catalyzation, L-aspartyl-4-phosphate is dephosphorylated by reaction with NADPH, and hydrogen to produce L-aspartate-semialdehyde, NADP, and phosphate. L-aspartate-semialdehyde is then reacted with pyruvic acid to produce (2S,4S)-4-hydroxy-2,3,4,5-tetrahydrodipicolinic acid and water, with catalyzation by 4-hydroxy-tetrahydrodipicolinate synthase. With catalyzation by 4-hydroxy-tetrahydrodipicolinate reductase, (2S,4S)-4-hydroxy-2,3,4,5-tetrahydrodipicolinic acid may be dehydroxylated in reaction with hydrogen and either NADH or NADPH to produce tetrahydrodipicolinate, water, and either NAD or NADP respectively.

Proteins:
4-hydroxy-tetrahydrodipicolinate reductase 1, chloroplastic (AT2G44040, O80574); 4-hydroxy-tetrahydrodipicolinate reductase 2, chloroplastic (AT3G59890, Q8LB01); 4-hydroxy-tetrahydrodipicolinate synthase 2, chloroplastic (DHDPS2, Q9FVC8); 4-hydroxy-tetrahydrodipicolinate synthase 1, chloroplastic (DHDPS1, Q9LZX6); Aspartokinase 1, chloroplastic (AK-LYS1, Q9LYU8); Aspartate-semialdehyde dehydrogenase (ASDH, Q9FVC4); ATP sulfurylase 1, chloroplastic (APS1, Q9LIK9)

Metabolites:
(2S,4S)-4-hydroxy-2,3,4,5-tetrahydrodipicolinic acid; Adenosine diphosphate; Adenosine phosphosulfate; Adenosine triphosphate; Hydrogen Ion; L-Aspartate-semialdehyde; L-Aspartic acid; L-Aspartyl-4-phosphate; NAD; NADH; NADP; NADPH; Phosphate; Pyrophosphate; Pyruvic acid; Sulfate; Tetrahydrodipicolinate; Water

Reactions and transport:
1. Adenosine triphosphate + Sulfate => Pyrophosphate + Adenosine phosphosulfate; catalyst: ATP sulfurylase 1, chloroplastic (APS1); EC 2.7.7.4; in Chloroplast
2. Adenosine triphosphate + L-Aspartic acid => L-Aspartyl-4-phosphate + Adenosine diphosphate; catalyst: Aspartokinase 1, chloroplastic (AK-LYS1); EC 2.7.2.4; in Chloroplast
3. Hydrogen Ion + L-Aspartyl-4-phosphate + NADPH => L-Aspartate-semialdehyde + NADP + Phosphate; catalyst: Aspartate-semialdehyde dehydrogenase (ASDH); EC 1.2.1.11
4. L-Aspartate-semialdehyde + Pyruvic acid => Water + (2S,4S)-4-hydroxy-2,3,4,5-tetrahydrodipicolinic acid; catalyst: 4-hydroxy-tetrahydrodipicolinate synthase (DHDPS1, DHDPS2); in Chloroplast
5. Hydrogen Ion + NADH + (2S,4S)-4-hydroxy-2,3,4,5-tetrahydrodipicolinic acid => Water + Tetrahydrodipicolinate + NAD; catalyst: 4-hydroxy-tetrahydrodipicolinate reductase (AT3G59890, AT2G44040); in Chloroplast
6. Hydrogen Ion + NADPH + (2S,4S)-4-hydroxy-2,3,4,5-tetrahydrodipicolinic acid => Water + Tetrahydrodipicolinate + NADP; catalyst: 4-hydroxy-tetrahydrodipicolinate reductase (AT3G59890, AT2G44040); in Chloroplast

Linked pathways:
Alanine, aspartate and glutamate biosynthesis via L-Aspartic acid; Lysine biosynthesis via Tetrahydrodipicolinate

References:
PMID 6252474, PMID 15652176, PMID 8058839, PMID 11812229, PMID 8049377, PMID 11130713, PMID 27862469, PMID 11069709, PMID 10617197, PMID 14593172, PMID 9207839